Ligand: Cflar
Organism: Mus musculus
Protein name: CASP8 and FADD-like apoptosis regulator

Receptors in cell-cell communication lists:
CASP10: listed by Ding 2016
Casp3 (Caspase-3): listed by Ding 2016
Casp8 (Caspase-8): listed by Ding 2016